Protein phosphotransferase (RAC-alpha serine/threonine-protein kinase, AKT1, UniProt P31749)

Organism: Homo sapiens
EC: 2.7.11.1

Function:
AKT1 is one of 3 closely related serine/threonine-protein kinases (AKT1, AKT2 and AKT3) called the AKT kinase, and which regulate many processes including metabolism, proliferation, cell survival, growth and angiogenesis. This is mediated through serine and/or threonine phosphorylation of a range of downstream substrates. Over 100 substrate candidates have been reported so far, but for most of them, no isoform specificity has been reported. AKT is responsible of the regulation of glucose uptake by mediating insulin-induced translocation of the SLC2A4/GLUT4 glucose transporter to the cell surface. Phosphorylation of PTPN1 at 'Ser-50' negatively modulates its phosphatase activity preventing dephosphorylation of the insulin receptor and the attenuation of insulin signaling. Phosphorylation of TBC1D4 triggers the binding of this effector to inhibitory 14-3-3 proteins, which is required for insulin-stimulated glucose transport. AKT regulates also the storage of glucose in the form of glycogen by phosphorylating GSK3A at 'Ser-21' and GSK3B at 'Ser-9', resulting in inhibition of its kinase activity. Phosphorylation of GSK3 isoforms by AKT is also thought to be one mechanism by which cell proliferation is driven. AKT regulates also cell survival via the phosphorylation of MAP3K5 (apoptosis signal-related kinase). Phosphorylation of 'Ser-83' decreases MAP3K5 kinase activity stimulated by oxidative stress and thereby prevents apoptosis. AKT mediates insulin-stimulated protein synthesis by phosphorylating TSC2 at 'Ser-939' and 'Thr-1462', thereby activating mTORC1 signaling and leading to both phosphorylation of 4E-BP1 and in activation of RPS6KB1. AKT is involved in the phosphorylation of members of the FOXO factors (Forkhead family of transcription factors), leading to binding of 14-3-3 proteins and cytoplasmic localization. In particular, FOXO1 is phosphorylated at 'Thr-24', 'Ser-256' and 'Ser-319'. FOXO3 and FOXO4 are phosphorylated on equivalent sites. AKT has an important role in the regulation of NF-kappa-B-dependent gene transcription and positively regulates the activity of CREB1 (cyclic AMP (cAMP)-response element binding protein). The phosphorylation of CREB1 induces the binding of accessory proteins that are necessary for the transcription of pro-survival genes such as BCL2 and MCL1. AKT phosphorylates 'Ser-454' on ATP citrate lyase (ACLY), thereby potentially regulating ACLY activity and fatty acid synthesis. Activates the 3B isoform of cyclic nucleotide phosphodiesterase (PDE3B) via phosphorylation of 'Ser-273', resulting in reduced cyclic AMP levels and inhibition of lipolysis. Phosphorylates PIKFYVE on 'Ser-318', which results in increased PI(3)P-5 activity. The Rho GTPase-activating protein DLC1 is another substrate and its phosphorylation is implicated in the regulation cell proliferation and cell growth. AKT plays a role as key modulator of the AKT-mTOR signaling pathway controlling the tempo of the process of newborn neurons integration during adult neurogenesis, including correct neuron positioning, dendritic development and synapse formation. Signals downstream of phosphatidylinositol 3-kinase (PI(3)K) to mediate the effects of various growth factors such as platelet-derived growth factor (PDGF), epidermal growth factor (EGF), insulin and insulin-like growth factor I (IGF-I). AKT mediates the antiapoptotic effects of IGF-I. Essential for the SPATA13-mediated regulation of cell migration and adhesion assembly and disassembly. May be involved in the regulation of the placental development. Phosphorylates STK4/MST1 at 'Thr-120' and 'Thr-387' leading to inhibition of its: kinase activity, nuclear translocation, autophosphorylation and ability to phosphorylate FOXO3. Phosphorylates STK3/MST2 at 'Thr-117' and 'Thr-384' leading to inhibition of its: cleavage, kinase activity, autophosphorylation at Thr-180, binding to RASSF1 and nuclear translocation. Phosphorylates SRPK2 and enhances its kinase activity towards SRSF2 and ACIN1 and promotes its nuclear translocation. Phosphorylates RAF1 at 'Ser-259' and negatively regulates its activity. Phosphorylation of BAD stimulates its pro-apoptotic activity. Phosphorylates KAT6A at 'Thr-369' and this phosphorylation inhibits the interaction of KAT6A with PML and negatively regulates its acetylation activity towards p53/TP53.

Reactions catalysed:
Protein + Adenosine triphosphate => Phosphoprotein + Adenosine diphosphate